Class: G protein-coupled receptor

Ligands:
1. Endogenous: dopamine (agonist, full agonist; pKi 4.7-7.2; human; PMID 8301582, 7756621, 7576010)
2. Endogenous: dopamine (agonist, full agonist; pKi 5.3-6.4; rat; PMID 1975644, 10617689)
3. Approved drug: apomorphine (agonist, partial agonist; pKi 5.7-7.5; human; PMID 12388666, 8301582, 7756621, 7576010, 1354163)
4. Approved drug: apomorphine (agonist, partial agonist; pKi 7.6; rat; PMID 1975644)
5. Approved drug: aripiprazole (agonist, partial agonist; pKi 9.7; rat; PMID 10617689)
6. Approved drug: aripiprazole (agonist, partial agonist; pEC50 7.4; human; PMID 22025698)
7. Approved drug: aripiprazole (agonist, partial agonist; pKi 9.1; human; PMID 23279866)
8. Approved drug: benzquinamide (agonist; pKi 5.4; human; PMID 22711801)
9. Approved drug: brexpiprazole (agonist, partial agonist; pKi 9.5; human; PMID 24947465)
10. Approved drug: bromocriptine (agonist, full agonist; pKi 7.3-8.3; human; PMID 12388666, 8301582, 7756621)
11. Approved drug: bromocriptine (agonist, partial agonist; pKi 7.3; rat; PMID 1975644)
12. Approved drug: cabergoline (agonist, partial agonist; pKi 9.0-9.2; human; PMID 12388666)
13. Approved drug: cariprazine (agonist, partial agonist; pKi 8.2; human; PMID 22537450)
14. Approved drug: lisuride (agonist, partial agonist; pKi 9.2-9.5; human; PMID 12388666)
15. Approved drug: pergolide (agonist, full agonist; pKi 7.5-7.6; human; PMID 12388666)
16. Approved drug: pramipexole (agonist, full agonist; pKi 5.1-7.4; human; PMID 7756621, 7664822)
17. Approved drug: ropinirole (agonist; pKi 8.1; human; PMID 9057850)
18. Approved drug: rotigotine (agonist; pKi 10.2; human; PMID 12086487)
19. Approved drug: terguride (agonist, partial agonist; pKi 9.1; human; PMID 12388666)
20. Approved drug: vilazodone (agonist; pIC50 6.2; human; PMID 15341484)
21. Approved drug: (-)-sulpiride (antagonist; pKi 6.3-8.0; human; PMID 8301582, 1354163, 8301592)
22. Approved drug: alizapride (antagonist)
23. Approved drug: amisulpride (antagonist; pKi 7.9-8.0; human; PMID 1354163, 8099194)
24. Approved drug: amisulpride (antagonist; pKi 7.8; human; PMID 1975644)
25. Approved drug: asenapine (antagonist; pKi 8.9; human; PMID 18308814)
26. Approved drug: benperidol (antagonist; pKi 10.6; human; PMID 9577836)
27. Approved drug: blonanserin (antagonist; pKi 9.9; human; PMID 15686911)
28. Approved drug: chlorpromazine (antagonist; pKi 7.0-7.6; human; PMID 8301582, 1354163)
29. Approved drug: chlorpromazine (antagonist; pKi 7.5; rat; PMID 1975644)
30. Approved drug: chlorprothixene (antagonist; pKi 8.5; human; PMID 19091563)
31. Approved drug: cinnarizine (antagonist; pKi 7.9; rat; PMID 7503767)
32. Approved drug: clozapine (antagonist; pKi 6.2; rat; PMID 1975644)
33. Approved drug: clozapine (antagonist; pKi 5.8-6.9; human; PMID 8301582, 7907989, 1354163, 8301592, 18308814)
34. Approved drug: domperidone (antagonist; pKi 8.5; rat; PMID 1975644)
35. Approved drug: domperidone (antagonist, selective; pKi 7.9-8.4; human; PMID 8301582, 1354163)
36. Approved drug: flunarizine (antagonist; pKi 6.9-8.4; rat; PMID 7503767, 1833208)
37. Approved drug: flupentixol (antagonist; pKi 8.8; human; PMID 8301582)
38. Approved drug: fluphenazine (antagonist; pKi 8.8; human; PMID 17826096)
39. Approved drug: haloperidol (antagonist; pKi 8.3; rat; PMID 1975644)
40. Approved drug: haloperidol (antagonist, family selective; pKi 7.4-8.8; human; PMID 8301582, 7907989, 1354163, 7664822, 7862709)
41. Approved drug: iloperidone (antagonist; pIC50 7.0; rat; PMID 7707315)
42. Approved drug: loxapine (antagonist, non-selective; pKi 7.9-8.3; human; PMID 12629531, 9015795)
43. Approved drug: lumateperone (antagonist; pKi 7.5; human; PMID 25120104, 24559051)
44. Approved drug: lurasidone (antagonist; pKi 8.8; rat; PMID 20404009)
45. Approved drug: mesoridazine (antagonist; pKi 8.7; human; PMID 15357957)
46. Approved drug: metoclopramide (antagonist; pKi 7.5; mouse; PMID 9808703)
47. Approved drug: metopimazine (antagonist)
48. Approved drug: olanzapine (antagonist; pKi 8.7; human; PMID 9430133)
49. Approved drug: perospirone (antagonist; pKi 9.2; human; PMID 1060115)
50. Approved drug: perphenazine (antagonist; pKi 8.9-9.6; human; PMID 12629531)
51. Approved drug: pimozide (antagonist; pKi 7.0-8.8; human; PMID 8301582, 1354163)
52. Approved drug: pimozide (antagonist; pKi 7.6; rat; PMID 1975644)
53. Approved drug: pipotiazine (antagonist; pKi 9.7; human; PMID 1586393)
54. Approved drug: prochlorperazine (antagonist; pKi 8.4; human)
55. Approved drug: promazine (antagonist; pKi 6.5; human; PMID 16135699)
56. Approved drug: quetiapine (antagonist; pKi 7.2; human; PMID 9430133)
57. Approved drug: risperidone (antagonist; pKi 9.4; human; PMID 9430133)
58. Approved drug: sertindole (antagonist; pKi 8.0-8.9; human; PMID 12629531, 12176106)
59. Approved drug: sulpiride (antagonist; pKi 7.2-7.9; human; PMID 7576010)
60. Approved drug: terguride (antagonist; pKi 8.9; human; PMID 12388666)
61. Approved drug: trifluoperazine (antagonist; pKi 8.9-9.0; human; PMID 12629531, 9015795)
62. Approved drug: ziprasidone (antagonist; pKi 8.6; human; PMID 9430133)
63. Approved drug: zotepine (antagonist; pKi 8.0; human; PMID 8935801)
64. (-)-N-porphynorapomorphine (agonist, full agonist; pKi 7.5-8.9; human; PMID 8301582, 7756621)
65. 7-OH-DPAT (agonist, full agonist; pKi 6.2; rat; PMID 7990123)
66. 7-OH-DPAT (agonist, full agonist; pKi 5.6-7.6; human; PMID 8301582, 7907989, 7576010)
67. 7-trans-OH-PIPAT (agonist, full agonist; pKi 5.6; human; PMID 7990123)
68. HS665 (agonist; pKi 6.3; human; PMID 23134120)
69. LP-12 (agonist; pKi 6.7; human; PMID 17649988)
70. LP-211 (agonist; pKi 6.8; human; PMID 18800769)
71. LP-44 (agonist; pKi 8.1; human; PMID 17649988)
72. MLS1547 (agonist, biased agonist; pKi 8.2; human; PMID 24755247)
73. PD 128907 (agonist, full agonist; pKi 5.4-6.4; human; PMID 7756621, 8531103)
74. UNC0006 (agonist, biased agonist; pKi 8.3; human; PMID 22025698)
75. UNC0006 (agonist, biased agonist; pEC50 8.9; human; PMID 22025698)
76. UNC9975 (agonist, biased agonist; pEC50 9.0; human; PMID 22025698)
77. UNC9975 (agonist, biased agonist; pKi 8.6; human; PMID 22025698)
78. UNC9994 (agonist, biased agonist; pKi 7.1; human; PMID 22025698)
79. UNC9994 (agonist, biased agonist; pEC50 8.2; human; PMID 22025698)
80. compound 3 [PMID: 23134120] (agonist; pKi 6.9; human; PMID 23134120)
81. piribedil (agonist, partial agonist; pKi 6.8-6.9; human; PMID 12388666)
82. quinelorane (agonist, full agonist; pKi 5.5-5.7; human; PMID 1354163, 7473180)
83. quinpirole (agonist, full agonist; pKi 5.2; rat; PMID 1975644)
84. quinpirole (agonist, full agonist, family selective; pKi 4.9-7.7; human; PMID 7576010, 1354163, 1975644, 7664822, 1840645, 8967990)
85. roxindole (agonist, partial agonist; pKi 8.6; human; PMID 12388666)
86. sumanirole (agonist, full agonist, selective; pKi 8.1; human; PMID 15980060)
87. SB269652 (allosteric modulator, negative, selective; pKB 6.4; human; PMID 25108820)
88. (+)-S-14297 (antagonist; pKi 5.5; human; PMID 7473180)
89. (+)-SCH-23390 (antagonist; pKi 5.3; human; PMID 8301582)
90. (+)-UH232 (antagonist; pKi 6.4-7.1; human; PMID 8301582, 1975644)
91. (+)-UH232 (antagonist; pKi 6.4; rat; PMID 1975644)
92. (+)-butaclamol (antagonist; pKi 7.5-8.7; human; PMID 8301582, 7907989, 7576010, 8301592)
93. (+)-sulpiride (antagonist; pKi 7.0; rat; PMID 1975644)
94. (+)-sulpiride (antagonist; pKi 8.2; human; PMID 8301582)
95. (-)-stepholidine (antagonist; pKi 7.9; human; PMID 25231919)
96. trans-flupenthixol (antagonist; pKi 6.9; human; PMID 8301582)
97. EGIS-11150 (antagonist; pKi 6.9; human; PMID 22824189)
98. JNJ-37822681 (antagonist, selective; pKi 6.8; human; PMID 24666157)
99. L-741,626 (antagonist, selective; pKi 7.9-8.5; human; PMID 8642550, 17095222)
100. ML321 (antagonist, selective; pKi 7.0; human; PMID 24666157, 24260782)
101. R-VK4-40 (antagonist; pKi 7.1; human; PMID 30974107)
102. [3H]N-methylspiperone (antagonist; pKi 10.7; rat; PMID 10617689)
103. [3H]nemonapride (antagonist; pKd 10.9; human; PMID 14535946)
104. [3H]raclopride (antagonist; pKd 8.9; rat; PMID 4015674)
105. [3H]spiperone (antagonist, family selective; pKd 10.2; rat; PMID 2974511, 20122961, 10882389)
106. eticlopride (antagonist; pKi 9.2; human; PMID 7907989, 8301592)
107. nafadotride (antagonist; pKi 8.8; rat; PMID 10617689)
108. nafadotride (antagonist; pKi 8.5; human; PMID 8531087)
109. raclopride (antagonist; pKi 7.7-9.3; rat; PMID 1975644, 10617689)
110. raclopride (antagonist, selective; pKi 8.0; human; PMID 7473180)
111. roxindole (antagonist; pKi 8.6; human; PMID 12388666)
112. spiperone (antagonist; pKi 8.4-9.4; rat; PMID 7907989, 1975644, 7473180, 8301592)

Target: D2 receptor
Family: Dopamine receptors
Genes: human DRD2; mouse Drd2; rat Drd2